DUMP biosynthesis in Methanocorpusculum labreanum (strain ATCC 43576 / DSM 4855 / Z)

Class: Pyrimidine metabolism

Sub-pathway: dUMP from dCTP
Step 1 of 1: dCTP deaminase, dUMP-forming, gene dcd (Mlab_0543), UniProt A2SQW1, EC 3.5.4.30
  dCTP + 2 H2O = dUMP + NH4(+) + diphosphate [RHEA:19205]
  Evidence for the pathway: by sequence model
